# kdgR

Organism: Escherichia coli K-12 MG1655
Source: RegulonDB 14.5
Location: 1909308-1910099, reverse strand
Promoter sequences: the transcription start is the capital letter

Genes in order:
1. kdgR (b1827): DNA-binding transcriptional repressor KdgR

Transcription units:
- kdgR; repressed by Nac. Weak evidence.
